Candidate Homo sapiens genes, from OCR of the figure and alias matching: C1R, C1QA, C1QC, C1QB, NF2, C1S

Caption: The proposed metabolic pathway of oxamyl by the isolated bacteria. The steps of the metabolic pathway controlled by the genes cehA and methylamine dehydrogenase (mau) are indicated.
Paper: Isolation of Oxamyl-degrading Bacteria and Identification of cehA as a Novel Oxamyl Hydrolase Gene. Konstantina Rousidou, et al. Front Microbiol. 2016;7:616. PMC4850150, F6
Pathway figure: The proposed metabolic pathway of oxamyl by the isolated bacteria
